Reaction class: C8y-C8y:N1a+*-*+O5x:C8x+N5x-C8x+N4x; N5x-N4x:*-*:C8y+C8y-C8y+C8y
KEGG reaction class RC00074 (atom-type changes at the reaction centre, the different atoms and the matched atoms)

## Substrate-product pairs
  CTP / UTP
  Uracil / Cytosine
  dCMP / dUMP
  Uridine / Cytidine
  dCTP / dUTP
  Deoxyuridine / Deoxycytidine
  tRNA uridine / tRNA cytosine
  Blasticidin S / Deaminohydroxyblasticidin S

## Reactions
  ATP + UTP + Ammonia <=> ADP + Orthophosphate + CTP (R00571)
  ATP + UTP + L-Glutamine + H2O <=> ADP + Orthophosphate + CTP + L-Glutamate (R00573)
  Cytosine + H2O <=> Uracil + Ammonia (R00974)
  dCMP + H2O <=> dUMP + Ammonia (R01663)
  Cytidine + H2O <=> Uridine + Ammonia (R01878)
  dCTP + H2O <=> dUTP + Ammonia (R02325)
  Deoxycytidine + H2O <=> Deoxyuridine + Ammonia (R02485)
  Blasticidin S + H2O <=> Deaminohydroxyblasticidin S + Ammonia (R03800)
  tRNA cytosine + H2O <=> tRNA uridine + Ammonia (R10232)

## Pathways
  Pyrimidine metabolism (rn00240)
  Metabolic pathways (rn01100)
  Nucleotide metabolism (rn01232)
  Biosynthesis of cofactors (rn01240)

## Orthologs
  cytosine/creatinine deaminase [EC:3.5.4.1 3.5.4.21] (K01485)
  cytidine deaminase [EC:3.5.4.5] (K01489)
  dCMP deaminase [EC:3.5.4.12] (K01493)
  dCTP deaminase [EC:3.5.4.13] (K01494)
  CTP synthase [EC:6.3.4.2] (K01937)
  cytosine/creatinine deaminase [EC:3.5.4.1 3.5.4.21] (K03365)
  tRNA(cytosine8) deaminase [EC:3.5.4.35] (K16930)
  cytidine deaminase [EC:3.5.4.5] (K28865)
